Reaction: an L-alpha-amino acid (MNXM381) + 2-Oxo-9-methylthiononanoic acid (MNXM3822) = 2-Oxo acid (MNXM730326) + L-pentahomomethionine (MNXM730735)
Not balanced or not checked.
Compounds:
- an L-alpha-amino acid (MNXM381; chebi:59869), C2H4NO2*, charge 0, SMILES [*][C@H]([NH3+])C(=O)[O-]
- 2-Oxo-9-methylthiononanoic acid (MNXM3822; chebi:80974), C10H18O3S, charge 0, SMILES CSCCCCCCCC(=O)C(=O)O
- 2-Oxo acid (MNXM730326; seedM:cpd11625), C2O3*, charge -1, SMILES [*]C(=O)C(=O)[O-]
- L-pentahomomethionine (MNXM730735; chebi:134635), C10H21NO2S, charge 0, SMILES CSCCCCCCC[C@H]([NH3+])C(=O)[O-]

The same reaction in each source database:
- ModelSEED: L-Amino acid + 9-Methylthio-2-nonanoic acid = 2-Oxo acid + Pentahomomethionine

Names: pentahomomethionine:2-oxo-acid aminotransferase; R08643
EC numbers: 2.6.1.-
Source identifiers: ModelSEED rxn14290
MetaNetX MNXR150364
